Pathway figure: Action of carbohydrates in atherosclerosis therapy
Paper: Natural products in atherosclerosis therapy by targeting PPARs: a review focusing on lipid metabolism and inflammation. Yan Zhang, et al. Front Cardiovasc Med. 2024;11(NA). PMC11064802, F7
Text mining of the figure suggests these Homo sapiens genes: PPARA, MTOR, MYD88, ABCG5, ABCG8, NPC1L1

Caption: Mechanisms of action of carbohydrates in atherosclerosis therapy. Carbohydrates prevent against lipid accumulation by enhancing PPARα/PPARγ–liver X receptor (LXR)–ABC transporter and PPARα–mediated fatty acid β-oxidation. Alternatively, some polysaccharides alleviate lipid accumulation by suppressing fatty acid synthesis-related genes including PPARγ, fatty acid synthase, and sterol response element-binding protein (SREBP)-1c potentially through up-regulation of AMP-activated protein kinase (AMPK) in the liver. Furthermore, they inhibit phosphoinositide-3 kinase (PI3K)/protein kinase B (AKT/PKB)/mammalian target of rapamycin (mTOR) and mitogen-activated protein kinase (MAPK)/nuclear factor kappa B (NK-κB) signaling pathways to suppress inflammation. In the small intestine, carbohydrates decrease cholesterol absorption and increase cholesterol excretion by decreasing the level of Niemann-Pick C1-like 1 protein and enhancing the LXR/ABCG5/8 signaling pathway, respectively. Moreover, carbohydrates suppress inflammation by inhibiting Toll-like receptor (TLR)/myeloid differentiation factor 88 (MyD88)/NF-κB and modulating PPARγ/NK-κB signaling pathway
